Characterised fungal biosynthetic genes: enfumafungin (FunBGCs)

Organism: Hormonema carpetanum ATCC 74360

Genes, in cluster order
- efuE (AWW17214.1; 350 aa, +): dehydrogenase EfuE